Workflow of proteomic analysis
Proteomic study of high-altitude pulmonary hypertension in the Xinjiang Pamir highlanders. Zi-Yan Sun, et al. BMC Pulm Med. 2026;26(NA). PMC13285094, F2

Workflow of proteomic analysis. For the discovery cohort, plasma proteomic data underwent parallel analyses of DEP, WGCNA, and GSEA. GSEA was used to assess data quality. Proteins identified from DEP and WGCNA were each subjected to functional enrichment analyses (GO, KEGG, and Reactome). The intersection of DEP and WGCNA results was taken, and the most promising proteins were selected based on biological significance and validated in the independent validation cohort by ELISA. Abbreviations: DEP, differentially expressed proteins analysis; WGCNA, weighted gene co-expression network analysis; GSEA, gene set enrichment analysis; GO, Gene Ontology; KEGG, Kyoto Encyclopedia of Genes and Genomes; Reactome, Reactome pathway database
